HFM1 (SGD:S000003220)
Organism: Saccharomyces cerevisiae S288C
Type: Gene Ontology causal activity model

Annotated activities:
- HFM1 has 3'-5' DNA helicase activity [direct assay: PMID 11376001]
- HFM1 has D-loop DNA binding [direct assay: PMID 28051769]
- HFM1 acts in reciprocal meiotic recombination [mutant phenotype: PMID 15066280]
- HFM1 acts in homologous chromosome pairing at meiosis [mutant phenotype: PMID 15805472]
- HFM1 acts in DNA replication [direct assay: PMID 12039965]
- HFM1 acts in meiotic cell cycle [direct assay: PMID 11971962]
- HFM1 has zinc ion binding [automatically integrated combinatorial: PMID 30358795]
Other statements:
- HFM1 (located in nucleus) [direct assay: PMID 11971962]